Equation: cyclopentanol + NAD(+) = cyclopentanone + NADH + H(+)
Left side:
- cyclopentanol: CHEBI:16133; formula C5H10O, charge 0; SMILES OC1CCCC1
- NAD(+) [NAD(1−)]: CHEBI:57540; formula C21H26N7O14P2, charge -1; SMILES NC(=O)c1ccc[n+]([C@@H]2O[C@H](COP(=O)([O-])OP(=O)([O-])OC[C@H]3O[C@@H](n4cnc5c(N)ncnc54)[C@H](O)[C@@H]3O)[C@@H](O)[C@H]2O)c1
Right side:
- cyclopentanone: CHEBI:16486; formula C5H8O, charge 0; SMILES O=C1CCCC1
- NADH [NADH(2−)]: CHEBI:57945; formula C21H27N7O14P2, charge -2; SMILES NC(=O)C1=CN([C@@H]2O[C@H](COP(=O)([O-])OP(=O)([O-])OC[C@H]3O[C@@H](n4cnc5c(N)ncnc54)[C@H](O)[C@@H]3O)[C@@H](O)[C@H]2O)C=CC1
- H(+) [hydron]: CHEBI:15378; formula H, charge 1; SMILES [H+]
Reaction SMILES (left to right): OC1CCCC1.NC(=O)C1=CC=C[N+]([C@@H]2O[C@H](COP(=O)([O-])OP(=O)([O-])OC[C@H]3O[C@@H](N4C=NC5=C4N=CN=C5N)[C@H](O)[C@@H]3O)[C@@H](O)[C@H]2O)=C1>>O=C1CCCC1.NC(=O)C1=CN([C@@H]2O[C@H](COP(=O)([O-])OP(=O)([O-])OC[C@H]3O[C@@H](N4C=NC5=C4N=CN=C5N)[C@H](O)[C@@H]3O)[C@@H](O)[C@H]2O)C=CC1.[H+]
Status: approved, chemically balanced.

Enzymes curated in Swiss-Prot (2 proteins, 2 organisms):
- Comamonas sp. (strain NCIMB 9872): cpnA (Q8GAV9; experimental; PMID:12406764)
- Comamonas testosteroni (Pseudomonas testosteroni): cpnA (Q937L4; by similarity)

Literature: PMID:12406764, PMID:12588297

Enzyme classification: EC 1.1.1.163, cyclopentanol dehydrogenase
Gene Ontology function: GO:0055041 cyclopentanol dehydrogenase activity
Cross-references: MetaCyc CYCLOPENTANOL-DEHYDROGENASE-RXN; KEGG R02553
Rhea entry RHEA:11728.
